1D-myo-inositol hexakisphosphate biosynthesis III (Spirodela polyrrhiza)

Source: MetaCyc pathway diagram

Identifier: PWY-4661

Processes:
1. myo-inositol + ATP => H+ + Ins(3)P + ADP
   catalysed by: MIK; myo-inositol 3-kinase (inhibited by Ins(3)P)
2. D-glucopyranose 6-phosphate => Ins(3)P
   catalysed by: inositol-1-phosphate synthase (needs or is activated by Zn2+, Mn2+); 1L-inositol 1-phosphate synthase (inhibited by 2-deoxyglucose 6-phosphate, NADH); Rv0046c; myo-inositol-3-monophosphate synthase; inositol-3-phosphate synthase
3. Ins(3)P + ATP => ADP + H+ + Ins(3,4)P2
4. ATP + Ins(3,4)P2 => ADP + H+ + D-myo-inositol (3,4,6)-trisphosphate
5. D-myo-inositol (3,4,6)-trisphosphate + ATP => D-myo-inositol (3,4,5,6)-tetrakisphosphate + ADP + H+
6. D-myo-inositol (3,4,5,6)-tetrakisphosphate + ATP => ADP + H+ + D-myo-inositol 1,3,4,5,6-pentakisphosphate
   catalysed by: ZmIpk; inositol-polyphosphate kinase/phosphatase
7. ATP + D-myo-inositol 1,3,4,5,6-pentakisphosphate => ADP + Ins(1,2,3,4,5,6)P6 + H+
   catalysed by: Ins(1,4,5,6)P4 2-kinase / Ins(1,3,4,5,6)P5 2-kinase (inhibited by potassium chloride, Ca2+); YDR315C; polyphosphate 2-kinase; inositol-1,3,4,5,6-pentakisphosphate 2-kinase
